# HJURP
Type: protein
Organism: Homo sapiens
Identifier: Q8NCD3
Protein name: Holliday junction recognition protein

Curated causal relations that act on it:
14-3-3 (protein family: YWHAQ, YWHAB, SFN, YWHAG, YWHAE, YWHAZ, YWHAH) up-regulates the activity of HJURP by binding.
  Evidence (PMID 17256767; in vitro): These data define a new protein complex in mammalian cells where 14‐3‐3 associates with FAKTS through phosphorylated S479. Our research identifies a widely expressed eukaryotic protein FAKTS, as a new Akt/PKB substrate localized in the nucleus. Akt/PKB promotes FAKTS association with 14‐3‐3, placing FAKTS under the control of 14‐3‐3 proteins. FAKTS may play an important role in transmitting Akt/PKB‐mediated signals in the complex network of intracellular signal transduction.

CENP-A recruiting complex (complex: MIS18BP1, OIP5, MIS18A) up-regulates the activity of HJURP by binding.
  Evidence (PMID 38951710; Homo sapiens): A central player mediating this process is the Mis18 complex (Mis18α, Mis18β and Mis18BP1), which recruits the CENP-A-specific chaperone HJURP to centromeres for CENP-A deposition. Here, using a multi-pronged approach, we characterise the structure of the Mis18 complex and show that multiple hetero- and homo-oligomeric interfaces facilitate the hetero-octameric Mis18 complex assembly composed of 4 Mis18α, 2 Mis18β and 2 Mis18BP1.

AKT (protein family: AKT1, AKT2, AKT3) up-regulates the activity of HJURP by phosphorylation at Ser486 (GLETRRLsLPSSKAK).
  Evidence (PMID 17256767; in vitro): These data define a new protein complex in mammalian cells where 14‐3‐3 associates with FAKTS through phosphorylated S479. Our research identifies a widely expressed eukaryotic protein FAKTS, as a new Akt/PKB substrate localized in the nucleus. Akt/PKB promotes FAKTS association with 14‐3‐3, placing FAKTS under the control of 14‐3‐3 proteins. FAKTS may play an important role in transmitting Akt/PKB‐mediated signals in the complex network of intracellular signal transduction.